YNCN0003W (SGD:S000006673)
Organism: Saccharomyces cerevisiae S288C
Type: Gene Ontology causal activity model

Annotated activities:
- YNCN0003W acts in translational elongation [curator inference: PMID 9023104]
- YNCN0003W has triplet codon-amino acid adaptor activity [match to sequence model: PMID 9023104]
Other statements:
- YNCN0003W (located in cytosol) [curator inference: PMID 9023104]